LINC02626 (Homo sapiens): relations recorded in Comparative Toxicogenomics Database

LINC02626 is affected by aristolochic acid A [PMID 33212167].